Class: G protein-coupled receptor

Ligands:
1. Endogenous: α-linolenic acid (agonist, full agonist; pEC50 4.6-5.7; human; PMID 12496284, 12565875, 12629551)
2. Endogenous: docosahexaenoic acid (agonist, full agonist, family selective; pEC50 5.4-6.0; human; PMID 12496284, 12629551)
3. Endogenous: myristic acid (agonist, full agonist; pEC50 4.5-5.1; human; PMID 12496284, 12565875, 12629551)
4. Endogenous: oleic acid (agonist, full agonist; pEC50 3.9-5.7; human; PMID 12496284, 12565875, 12629551)
5. Approved drug: rosiglitazone (agonist, full agonist; pEC50 5.6; human; PMID 12565875)
6. AMG-837 (agonist, selective; pEC50 8.5; human; PMID 22859723)
7. GW9508 (agonist, partial agonist, selective; pEC50 7.3; human; PMID 16702987)
8. HWL-088 (agonist; pEC50 7.7; human; PMID 31971610)
9. TUG-424 (agonist, full agonist, selective; pEC50 7.5; human; PMID 18947221)
10. TUG-770 (agonist, full agonist, selective; pEC50 8.2; human; PMID 23687558)
11. TUG-905 (agonist, selective; pEC50 8.1; human; PMID 22724451)
12. ZYDG2 (agonist; pEC50 7.7; human; PMID 40158321)
13. ZYDG2 (agonist; pEC50 7.4; human; PMID 40158321)
14. ZYDG2 (agonist; pEC50 7.8; human; PMID 40158321)
15. compound 4 [PMID: 27074625] (agonist, selective; pKd 8.1-8.4; human; PMID 27074625)
16. compound B [PMID:18477808] (agonist, full agonist, selective; pEC50 6.1; human; PMID 18477808)
17. fasiglifam (agonist, selective; pEC50 7.1; human; PMID 21752941, 25043059, 25787200, 24900210)
18. linoleic acid (agonist, full agonist, selective; pEC50 4.4-5.7; human; PMID 12496284, 12565875, 12629551)
19. medica 16 (agonist, full agonist; pEC50 5.9; human; PMID 12565875)
20. palmitic acid (agonist, full agonist; pEC50 3.8-5.3; human; PMID 12496284, 12565875, 12629551)
21. setogepram (agonist; pEC50 3.0; human; PMID 29454750)
22. GW1100 (antagonist, selective; pIC50 6.0; human; PMID 16702987, 17200419)

Target: FFA1 receptor
Family: Free fatty acid receptors
Genes: human FFAR1; mouse Ffar1; rat Ffar1